Pathway figure: Hippo/YAP1 and TGFB signaling pathways synergistically inhibit the expression of CRX
Paper: CRX is an intrinsic suppressor of epithelial‒mesenchymal transition in retinal pigment epithelial cells: a promising therapeutic avenue for subretinal fibrosis. Dongli Li, et al. Cell Death Dis. 2026 Dec;17(1). PMC12859066, F8
Automatic matches of the figure's words to Homo sapiens gene names (unchecked): RPE, MST1, LATS2, LATS1, YAP1, TCF7, CTNNB1, CRX, PPP2R2B
Automatic matches of the figure's words to Mus musculus gene names (unchecked): Rpe, Mst1, Lats2, Lats1, amd, Yap1, Tcf7, Ctnnb1, Crx, Ppp2r2b

Caption: In normal and healthy RPE cells, the Hippo signaling pathway is activated. Under this condition, YAP1 is phosphorylated and subsequently degraded, while the TGF-β signaling pathway remains inactivated. The translocation of β-catenin into the nucleus is blocked, leading to the activation of CRX expression. This activation of CRX then promotes the expression of PPP2R2B and, in turn, inhibits the EMT. Conversely, in the RPE cells of wet AMD, the Hippo signaling pathway is inactivated, and the phosphorylation of YAP1 is blocked. This inactivation of the Hippo pathway, in synergy with the activated TGF-β signaling pathway, promotes the translocation of β-catenin into the nucleus. β-catenin binds to TCF7, which results in the inhibition of CRX expression. Subsequently, the repression of PPP2R2B expression promotes EMT
